Organism: Homo sapiens
Source: UniProt tissue, tissue

Members (5):
1. HNRNPDL, IGF1R, INSR, NOX4, SERPINE1

Category: Hepatoma